Pathways for the synthesis of dTMP
Increase in Furfural Tolerance in Ethanologenic Escherichia coli LY180 by Plasmid-Based Expression of thyA. Huabao Zheng, et al. Appl Environ Microbiol. 2012 Jun;78(12):4346-4352. PMC3370555, F5

Pathways for the synthesis of dTMP. (A) De novo biosynthesis pathway. (B) Salvage pathway. Genes are shown in italics. Dotted arrows show enzymatic links between these two pathways. This diagram is based on charts from EcoCyc ().

Automatic matches of the figure's words to Homo sapiens gene names (unchecked): DUT, WDTC1
